Hydroxyl radical
KEGG compound C16844
Also called: Hydrogen oxide

Properties:
Formula: OH
Exact mass: 17.0027
Mol weight: 17.01

Pathways:
Two-component system (map02020)
Ferroptosis (map04216)
Necroptosis (map04217)
Cellular senescence (map04218)
C-type lectin receptor signaling pathway (map04625)
Plant-pathogen interaction (map04626)
Parkinson disease (map05012)
Amyotrophic lateral sclerosis (map05014)
Pathways of neurodegeneration - multiple diseases (map05022)
Pathways in cancer (map05200)
Chemical carcinogenesis - DNA adducts (map05204)
Chemical carcinogenesis - reactive oxygen species (map05208)
Hepatocellular carcinoma (map05225)
Diabetic cardiomyopathy (map05415)

Networks:
KEAP1-NRF2 signaling (cancer) (nt06226)
CYP-mediated ROS formation (cancer) (nt06251)
Hepatocellular carcinoma (nt06263)
Parkinson disease (nt06463)

Cross-references:
CAS: 3352-57-6
PubChem: 96023368
ChEBI: 29191
NIKKAJI: J209.359F
